MNXR169937: reaction in the MetaNetX namespace

Reaction: 5-hydroxyuridine(34) in tRNA + carboxy-S-adenosyl-L-methionine = 5-carboxymethoxyuridine(34) in tRNA + S-adenosyl-L-homocysteine
Not balanced or not checked.
Compounds:
- 5-hydroxyuridine(34) in tRNA (MNXM1090637; rheaG:13381)
- carboxy-S-adenosyl-L-methionine (MNXM148125; chebi:134278), C16H22N6O7S, charge 0, SMILES NC1=NC=NC2=C1N=CN2[C@@H]1O[C@H](C[S+](CC[C@H]([NH3+])C(=O)[O-])CC(=O)[O-])[C@@H](O)[C@H]1O
- 5-carboxymethoxyuridine(34) in tRNA (MNXM1090639; rheaG:13383)
- S-adenosyl-L-homocysteine (MNXM1102167; chebi:57856), C14H20N6O5S, charge 0, SMILES NC1=NC=NC2=C1N=CN2[C@@H]1O[C@H](CSCC[C@H]([NH3+])C(=O)[O-])[C@@H](O)[C@H]1O

The same reaction in each source database:
- Rhea 52848: carboxy-S-adenosyl-L-methionine + 5-hydroxyuridine(34) in tRNA = 5-carboxymethoxyuridine(34) in tRNA + S-adenosyl-L-homocysteine + H(+)
